Level of organisation: Molecular
Cell type: cell
Organ: organ
Component: process enzyme inhibitor activity (GO:0004857), object histone deacetylase 1 (PR:000008478), action decreased
Upstream events: Increased sphingolipid-1-phosphate
Downstream events: Histone acetylation, increase; Increase, Cell cycle disruption; Apoptosis; Spermatocyte depletion; Testicular atrophy; Neural crest cell migration, reduced; Collagen production, reduced; Neural tube defects
Taxa (evidence): rat (high), human (high), mouse (high)
Life stages: All life stages (moderate)
Sex: Unspecific (high)

Name: Histone deacetylase inhibition
Key event 1502, AOP-Wiki

Part of:
- Histone deacetylase inhibition leading to testicular atrophy (AOP 212, as molecular initiating event)
- Histone deacetylase inhibition leads to impeded craniofacial development (AOP 274, as molecular initiating event)
- Histone deacetylase inhibition leads to neural tube defects (AOP 275, as molecular initiating event)
- Ceramide synthase inhibition leading to neural tube defects (AOP 449, as key event)

How it works:
Nucleosomes consist of eight core histones, two of each histone H2A, H2B, H3, and H4 [Damaskos et al., 2017]. DNA strands (about 200 bp) wind around the core histones, which can be modified on their N-terminal ends. One possible modification is the acetylation of lysine residues, which decreases the binding strength between DNA and the core histone. Histone deacetylases (HDACs) hydrolyze the acetyl residues [Damaskos et al., 2017]. HDACs remove the acetyl groups from the lysine residues leading to the formation of a condensed and transcriptionally silenced chromatin. Thus, the inhibition of HDAC blocks this action and can result in hyperacetylation of histones associated mostly with increases in transcriptional activation. Histone deacetylase inhibitor (HDI) inhibits HDAC, causing increased acetylation of the histones and thereby facilitating binding of transcription factors [Taunton et al., 1996].
It is known that eukaryotic HDAC isoforms are classified into four classes: class I HDACs (isoforms 1, 2, 3, 8), class II HDACs (isoforms 4, 5, 6, 7, 9, 10), class III HDACs (the sirtuins), and HDAC11 [Gregoretti et al., 2004; Weichert, 2009; Barneda-Zahonero and Parra, 2012]. HDACs 1, 2, and 3 are ubiquitously expressed, whereas HDAC8 is predominantly expressed in cells with smooth muscle/myoepithelial differentiation [Weichert, 2009]. HDAC6 is not observed to be expressed in lymphocytes, stromal cells, and vascular endothelial cells [Weichert, 2009]. Class III HDACs, sirtuins, are widely expressed and localized in different cellular compartments [Barneda-Zahonero and Parra, 2012]. SirT1 is highly expressed in testis, thymus, and multiple types of germ cells [Bell et al., 2014]. HDAC11 expression is enriched in the kidney, brain, testis, heart, and skeletal muscle [Barneda-Zahonero and Parra, 2012]. The members of classes 1, 2, and 4 are dependent on a zinc ion and a water molecule at their active sites, for their deacetylase function. The Sirtuins of class 3 depend on NAD+ and are considered impervious to most known HDAC inhibitors [Drummond et al., 2005].
Several structurally distinct groups of compounds have been found to inhibit HDACs of class 1, 2, and 4, among others short-chain fatty acids (e.g. butyrate and VPA), hydroxamic acids (e.g. TSA and SAHA), and epoxyketones (e.g. Trapoxin) [Drummond et al., 2005]. The hydroxamic acids seem to exert their inhibitory action by mimicking the acetyl-lysine target of HDACs, chelating the zinc ion in the active site, and displacing the water molecule [Finnin et al., 1999]. Several high-resolution crystal structures support this mode of inhibition [Decroos et al., 2015; Luckhurst et al., 2016]. The mode of inhibition of epoxyketones seems to function in the formation of a stable transition state analog with the zinc ion in the active site [Porter and Christianson, 2017]. The inhibitory actions of the short-chain fatty acids are less well defined, but it has been speculated that VPA blocks access to the binding pocket [Göttlicher et al., 2001]. It has been shown that VPA exerts similar gene regulatory effects to TSA, on a panel of migration-related transcripts in neural crest cells [Dreser et al., 2015], supporting a mode of action similar to hydroxamic-acid type HDAC inhibitors. Some in silico methods including molecular modeling, virtual screening, and molecular dynamics are used to find the common HDAC inhibitor structures [Huang et al., 2016; Yanuar et al. 2016].

How it is measured or detected:
The measurement of HDAC inhibition monitors changes in histone acetylation. HDAC inhibition can be detected directly by the measurement of HDAC activity using commercially available colorimetric or fluorimetric kits or indirectly by the increase of histone acetylation as the detection of global histone acetylation changes by Western blot or mass spectrometry (MS)-based proteomics methods or as detection of site-specific histone acetylation changes using chromatin immunoprecipitation (ChIP) or ChIP-on-Chip. The measurement methods include the immunological detection of histone acetylation with anti-acetylated histone antibodies [Richon et al., 2004]. The histones are isolated from pellets of cells treated with HDIs, followed by acid-urea-triton gel electrophoresis, western blotting, and immunohistochemistry [Richon et al., 2003]. The HDAC activity is measured directly with ultra-high-performance liquid chromatography-electrospray ionization-tandem mass spectrometry (UHPLC-ESI-MS/MS) by calculating the ratio of deacetylated peptide and acetylated peptide [Zwick et al., 2016]. HDAC inhibition can be predicted by perturbations in gene expression patterns as well; an 81-gene transcriptomic biomarker of HDAC inhibition, called TGx-HDACi, has shown to accurately predict HDAC inhibition after 4 hour exposures to HDI in TK6 human lymphoblastoid cells [Cho et al., 2021].

Taxonomic applicability:
The inhibition of HDAC by HDIs is well conserved between species from lower organisms to mammals.
- HDAC inhibition restores the rate of resorption of subretinal blebs in hyperglycemia in brown Norway rat and HDAC activity was inhibited with HDIs in human ARPE19 cells [Desjardins et al., 2016].
- Treatment of HDIs inducing HDAC inhibition showed anti-tumor effects in human non-small cell lung cancer cells [Ansari et al., 2016; Miyanaga et al., 2008].
- HDAC acetylation level was increased by HDIs in the MRL-lpr/lpr murine model of lupus splenocytes [Mishra et al., 2003].
- SAHA increased histone acetylation in the brain and spleen of mice [Hockly et al., 2003].
- MAA inhibits HDAC activity in HeLa cells and spleens from C57BL/6 mice [Jansen et al., 2004].
- It is also reported that MAA inhibits HDAC activity in testis cytosolic and nuclear extract of juvenile rats (27 days old) [Wade et al., 2008].
- VPA and TSA inhibit HDAC enzymatic activity in the mouse embryo and human HeLa cell nuclear extract [Di Renzo et al., 2007].
- The treatment with HDAC inhibitors, phenylbutyrate (PB) (2 mM) and TSA (200 nM), inhibits HDAC in adjuvant arthritis synovial cells derived from rats, causing higher acetylated histone [Chung et al., 2003].

References:
Ansari, J. et al. (2016), "Epigenetics in non-small cell lung cancer: from basics to therapeutics", Transl Lung Cancer Res 5:155-171
Barneda-Zahonero, B. and Parra, M. (2012), "Histone deacetylases and cancer", Mol Oncol 6:579-589
Bell, E.L. et al. (2014), "SirT1 is required in the male germ cell for differentiation and fecundity in mice", Development 141:3495-3504
Cho, E. et al. (2021), "Development and validation of the TGx-HDACi transcriptomic biomarker to detect histone deacetylase inhibitors in human TK6 cells", Arch Toxicol 95:1631–1645
Chung, Y.L. et al. (2003), "A therapeutic strategy uses histone deacetylase inhibitors to modulate the expression of genes involved in the pathogenesis of rheumatoid arthritis", Mol Ther 8:707-717
Damaskos, C. et al. (2016), "Histone deacetylase inhibitors: a novel therapeutic weapon against medullary thyroid cancer?", Anticancer Res 36:5019-5024
Damaskos, C. et al. (2017), "Histone deacetylase inhibitors: an attractive therapeutic strategy against breast cancer", Anticancer Research 37:35-46
Decroos, C. et al. (2015), "Biochemical and structural characterization of HDAC8 mutants associated with cornelia de lange syndrome spectrum disorders", Biochemistry 54:6501–6513
Desjardins, D. et al. (2016), "Histone deacetylase inhibition restores retinal pigment epithelium function in hyperglycemia", PLoS ONE 11:e0162596
Di Renzo, F. et al. (2007), "Boric acid inhibits embryonic histone deacetylases: A suggested mechanism to explain boric acid-related teratogenicity", Toxicol and Appl Pharmacol 220:178-185
Dreser, N. et al. (2015), "Grouping of histone deacetylase inhibitors and other toxicants disturbing neural crest migration by transcriptional profiling", Neurotoxicology 50:56–70
Drummond, D.C. et al. (2005), "Clinical development of histone deacetylase inhibitors as anticancer agents", Annu Rev Pharmacol Toxicol 45:495–528
Finnin, M.S. et al. (1999), "Structures of a histone deacetylase homologue bound to the TSA and SAHA inhibitors", Nature 401:188–193
Göttlicher, M. et al. (2001), "Valproic acid defines a novel class of HDAC inhibitors inducing differentiation of transformed cells", EMBO J 20:6969–6978
Gregoretti, I.V. et al. (2004), "Molecular evolution of the histone deacetylase family: functional implications of phylogenetic analysis", J Mol Biol 338:17–31
Hockly, E. et al. (2003), "Suberoylanilide hydroxamic acid, a histone deacetylase inhibitor, ameliorates motor deficits in a mouse model of Huntington’s disease", Proc Nat Acad Sci 100:2041-2046
Hu, E. et al. (2003), "Identification of novel isoform-selective inhibitors within class I histone deacetylases", J Pharmacol Exp Ther 307:720-728
Huang, Y.X. et al. (2016), "Virtual screening and experimental validation of novel histone deacetylase inhibitors", BMC Pharmacol Toxicol 17(1):32
Jansen, M.S. et al. (2014), "Short-chain fatty acids enhance nuclear receptor activity through mitogen-activated protein kinase activation and histone deacetylase inhibition", Proc Natl Acad Sci USA 101(18):7199-7204
Luckhurst, C.A. et al. (2016), "Potent, Selective, and CNS-Penetrant Tetrasubstituted Cyclopropane Class IIa Histone Deacetylase (HDAC) Inhibitors", ACS Med Chem Lett 7:34–39
Mishra, N. et al. (2003), "Histone deacetylase inhibitors modulate renal disease in the MRL-lpr/lpr mouse", J Clin Invest 111:539-552
Miyanaga, A. et al. (2008), "Antitumor activity of histone deacetylase inhibitors in non-small cell lung cancer cells: development of a molecular predictive model", Mol Cancer Ther 7:1923-1930
Ooi, J.Y.Y., et al. (2015), “HDAC inhibition attenuates cardiac hypertrophy by acetylation and deacetylation of target genes”, Epigenetics 10:418-430
Park M.J. and Sohrabi F. (2016), “The histone deacetylase inhibitor, sodium butyrate, exhibits neuroprotective effects for ischemic stroke in middle-aged female rats”, J Neuroinflammation 13:300
Porter, N.J., and Christianson, D.W. (2017), "Binding of the microbial cyclic tetrapeptide trapoxin A to the Class I histone deacetylase HDAC8", ACS Chem Biol 12:2281–2286
Richon, V.M. et al. (2003), "Histone deacetylase inhibitors: assays to assess effectiveness in vitro and in vivo", Methods Enzymol. 376:199-205
Ropero, S. and Esteller, M. (2007), "The role of histone deacetylases (HDACs) in human cancer", Mol Oncol 1:19-25
Sekhavat, A. et al. (2007), "Competitive inhibition of histone deacetylase activity by trichostatin A and butyrate", Biochemistry and Cell Biology 85:751-758
Taunton, J. et al. (1996), "A mammalian histone deacetylase related to the Yeast transcriptional regulator Rpd3p", Science 272:408-411
Villar-Garea, A. and Esteller, M. (2004), "Histone deacetylase inhibitors: understanding a new wave of anticancer agents", Int J Cancer 112:171-178
Wade, M.G. et al. (2008), "Methoxyacetic acid-induced spermatocyte death is associated with histone hyperacetylation in rats", Biol Reprod 78:822-831
Wagner F.F. et al. (2015), “Kinetically selective inhibitors of histone deacetylase 2 (HDAC2) as cognition enhances”, Chem Sci 6:804
Weichert, W. (2009) "HDAC expression and clinical prognosis in human malignancies", Cancer Letters 280:168-176
Yanuar, A. et al. (2016), "In silico approach to finding new active compounds from histone deacetylase (HDAC) family", Curr Pharm Des 22:3488-3497
Zwick, V. et al. (2016), "Cell-based multi-substrate assay coupled to UHPLC-ESI-MS/MS for a quick identification of class-specific HDAC inhibitors", J Enzyme Inhib Med Chem 31:209-214